Morphine addiction
Signed signalling graph, receptors to effectors. Organism: Homo sapiens.
Genes (74): ADCY1, ADCY2, ADCY3, ADCY4, ADCY5, ADCY6, ADCY7, ADCY8, ADCY9, ADORA1, ARRB1, ARRB2, CACNA1A, CACNA1B, DRD1, GABBR1, GABBR2, GABRA1, GABRA2, GABRA3, GABRA4, GABRA5, GABRA6, GABRB1, GABRB2, GABRB3, GABRD, GABRE, GABRG1, GABRG2, GABRG3, GABRP, GABRQ, GABRR1, GABRR2, GABRR3, GNAI1, GNAI2, GNAI3, GNAO1, GNAS, GNB1, GNB2, GNB3, GNB4, GNB5, GNG10, GNG11, GNG12, GNG13, GNG2, GNG3, GNG4, GNG5, GNG7, GNG8, GNGT1, GNGT2, GRK2, GRK3, GRK4, GRK5, GRK6, KCNJ3, KCNJ5, KCNJ6, KCNJ9, OPRM1, PRKACA, PRKACB, PRKACG, PRKCA, PRKCB, PRKCG

- gamma-aminobutyric acid activates (+) GABRR3; GABBR1
- GABBR1 (any of GABBR1, GABBR2) activates (+) GNB5
- GNB5 (any of GNB5, GNAI1, GNAI2, GNAI3, GNAO1, GNB1, GNB2, GNB3, GNG3, GNG4, GNG5, GNG7, GNG10, GNG11, GNGT1, GNGT2, GNG13, GNG2, GNG12, GNB4, GNG8) activates (+) KCNJ6
- KCNJ6 activates (+) Ion channel
- GABRR3 (any of GABRR3, GABRA1, GABRA2, GABRA3, GABRA4, GABRA5, GABRA6, GABRB1, GABRB2, GABRB3, GABRD, GABRE, GABRG1, GABRG2, GABRG3, GABRP, GABRR1, GABRR2, GABRQ) activates (+) Chloride channel
- ADCY1 (any of ADCY1, ADCY2, ADCY3, ADCY5, ADCY6, ADCY7, ADCY8, ADCY9, ADCY4) activates (+) 3',5'-cyclic AMP
- 3',5'-cyclic AMP activates (+) PRKACA
- PRKACA (any of PRKACA, PRKACB, PRKACG) activates (+) Angiogenesis
- morphine sulfate pentahydrate activates (+) OPRM1
- OPRM1 activates (+) GNB5
- GNB5 (any of GNB5, GNAI1, GNAI2, GNAI3, GNAO1, GNB1, GNB2, GNB3, GNG3, GNG4, GNG5, GNG7, GNG10, GNG11, GNGT1, GNGT2, GNG13, GNG2, GNG12, GNB4, GNG8) activates (+) KCNJ3
- GNB5 (any of GNB5, GNAI1, GNAI2, GNAI3, GNAO1, GNB1, GNB2, GNB3, GNG3, GNG4, GNG5, GNG7, GNG10, GNG11, GNGT1, GNGT2, GNG13, GNG2, GNG12, GNB4, GNG8) inhibits (-) CACNA1A; ADCY1
- ADCY1 (any of ADCY1, ADCY2, ADCY3, ADCY5, ADCY6, ADCY7, ADCY8, ADCY9, ADCY4) activates (+) cAMP biosynthesis
- CACNA1A (any of CACNA1A, CACNA1B) activates (+) Ion channel
- KCNJ3 (any of KCNJ3, KCNJ5, KCNJ6, KCNJ9) activates (+) Ion channel
- adenosine activates (+) ADORA1
- dopamine activates (+) DRD1
- DRD1 activates (+) GNAS
- GNAS activates (+) ADCY1